Reaction: 2-Methyl-4-hydroxybenzaldehyde + H2O2 = 2,4-xylenol + O2
Not balanced or not checked.
Compounds:
- 2-Methyl-4-hydroxybenzaldehyde (MNXM165965; sabiorkM:23706), C8H8O2, charge 0, SMILES CC1=C(C=O)C=CC(O)=C1
- H2O2 (MNXM732620; chebi:16240), H2O2, charge 0, SMILES [H]OO[H]
- 2,4-xylenol (MNXM34525; chebi:34241), C8H10O, charge 0, SMILES CC1=CC(C)=C(O)C=C1
- O2 (MNXM735438; chebi:15379), O2, charge 0, SMILES O=O

The same reaction in each source database:
- SABIO-RK: O2 + 2-Methyl-p-cresol = H2O2 + 2-Methyl-4-hydroxybenzaldehyde

Names: vanillyl-alcohol oxidase
EC numbers: 1.1.3.38 (vanillyl-alcohol oxidase)
Source identifiers: SABIO-RK 9660
MetaNetX MNXR133887
